A compound

Properties:
- Formula: C34H59NO15
- Exact mass: 721.3885
- Mol weight: 721.83

Reactions:
- this compound + 2 H2O <=> Aminopentol + 2 Propane-1,2,3-tricarboxylate (R09674, EC 3.1.1.87)

Classification:
- Lipids > SP  Sphingolipids > SP01 Sphingoid bases > SP0108 Sphingoid base analogs
- Natural toxins > Fungal toxins > Mycotoxins > Fumonisins

This compound is Fumonisin B1.
KEGG compound C19241

Cross-references:
- CAS: 116355-83-0
- PubChem: 124489913
- LIPIDMAPS: LMSP01080022
